# TEX12
Organism: Homo sapiens
Identifier: Q9BXU0
Protein name: Testis-expressed protein 12

Regulation collected from pathway and interaction resources:
AR (Androgen receptor) regulates transcription of TEX12 [HTRIdb; PMID 20610535]
E2F6 (Transcription factor E2F6) induces transcription of TEX12 [ExTRI, NTNU.Curated; PMID 15936277]
Binding partners, no direction known: SYCE2 [BioGRID, HINT, HuRI; PMID 31437213, 34373646]

Intercellular roles and location: intracellular